Pathway figure: Autophagic Clearance of Active and Damaged Mitochondria in HSCs
Paper: Hematopoietic Stem Cell Metabolism during Development and Aging. Ayako Nakamura-Ishizu, et al. Dev Cell. ;54(2):239-255. PMC7418032, Figure 6
Automatic matches of the figure's words to Homo sapiens gene names (unchecked): ATAD3A, PINK1, MITF, TFEB, TFE3, FLCN, MTOR, TSC1, ATG12, ATG5, ATG13, ATG16L1, ATG7, ATG10, BNIP3

Caption: The removal of active and damaged mitochondria through autophagy maintains HSCs in a low metabolic, quiescent state. Active mitochondria with high ATP production and ROS levels are cleared through macroautophagy. Mitochondria with impaired function, such as deletion of Atad3a, may provoke Pink/Parkin pathway for mitophagy. Phosphorylated Parkin promotes the ubiquitination of mitochondrial substrates, recruits p62, and links mitochondria to LC3 for mitophagy. The presence of Atad3a on healthy mitochondria promotes the degradation of Pink1 via protease cleavage in the mitochondria matrix. Autophagy and mitophagy are regulated through a cascade of reactions involving Atg (Atg5, 7, 10, 12, 13, 16L1), Ulk1, FIP200, and other autophagy-related proteins. Autophagic pathways are interlinked with mitochondria biogenesis (mTOR, AMPK, LKB1, TSC2, and PGC1a) along with lysosomal pathways (FLCN, TFEB, TFE3, and MITF).
